Curated chemical-gene interactions, Comparative Toxicogenomics Database
Organism: Homo sapiens

The compound results in increased activity of protein:
- ESR1, VDR (PMID 20143881)
- NFE2L2 (PMID 30818834)
- ODC1 (PMID 9834970)

The compound results in decreased expression of mRNA:
- IDH3A (PMID 30818834)

The compound results in increased cleavage of protein:
- PARP1 (PMID 16237197)

Interactions in context:
- the compound inhibits the reaction [Metribolone results in increased activity of AR protein] (PMID 30818834)
- BCL2 protein results in decreased susceptibility to the compound (PMID 12730627)
- PK 11195 inhibits the reaction [BCL2 protein results in decreased susceptibility to the compound] (PMID 12730627)
- the compound binds to and results in increased activity of ESR1 protein (PMID 33049310)
- the compound inhibits the reaction [Estradiol results in increased activity of ESR1 protein] (PMID 30818834)
- the compound inhibits the reaction [Estradiol results in increased activity of ESR2 protein] (PMID 30818834)
- the compound inhibits the reaction [PPARGC1A protein results in increased activity of ESRRA protein] (PMID 30818834)
- the compound inhibits the reaction [XCT790 results in decreased activity of ESRRA protein] (PMID 30818834)
- the compound binds to and results in increased activity of NR1I2 protein (PMID 33049310)
- the compound inhibits the reaction [Tetradecanoylphorbol Acetate results in increased expression of ODC1 mRNA] (PMID 9834970)
- [the compound co-treated with Paraquat] results in increased cleavage of PARP1 protein (PMID 16237197)
- the compound inhibits the reaction [Promegestone results in increased activity of PGR protein] (PMID 30818834)
- the compound binds to and results in increased activity of PPARG protein (PMID 33049310)
- the compound inhibits the reaction [Rosiglitazone results in increased activity of PPARG protein] (PMID 30818834)
- SNCA protein results in increased susceptibility to the compound (PMID 16239214)
- the compound binds to and results in increased activity of THRA protein (PMID 33049310)

Effects on cell and tissue processes:
- the compound affects ATP metabolic process, in Neurons, Cell Line, Transformed, Intracellular Space (PMID 33512557)
- the compound affects ATP metabolic process, in Hep G2 Cells, Cytoplasm (PMID 34642769)
- [the compound affects ATP metabolic process] which results in decreased abundance of Adenosine Triphosphate, in Hep G2 Cells, Cytoplasm (PMID 34642769)
- the compound results in decreased cell population proliferation, in Hep G2 Cells (PMID 34642769)
- [Galactose results in increased susceptibility to the compound] which results in decreased cellular metabolic process, in Hep G2 Cells (PMID 34642769)
- the compound results in decreased cellular metabolic process, in Kidney, Cell Line, Transformed (PMID 32607615)
- the compound results in decreased cellular respiration, in Kidney, Cell Line, Transformed (PMID 32607615)
- the compound results in decreased cellular respiration, in Hep G2 Cells (PMID 32607615)
- the compound results in decreased cellular respiration, in Neurons, Cell Line, Transformed, Mitochondria (PMID 33512557)
- the compound results in increased cellular response to DNA damage stimulus, in HCT116 Cells (PMID 19591892)
- the compound results in increased glycolytic process, in Kidney, Cell Line, Transformed (PMID 32607615)
- the compound results in increased glycolytic process, in Hep G2 Cells (PMID 32607615)
- the compound results in increased negative regulation of mitochondrial membrane potential, in Hep G2 Cells (PMID 30818834)
- the compound affects regulation of mitochondrial membrane potential, in Kidney, Cell Line, Transformed, Mitochondria (PMID 32607615)
- the compound affects regulation of mitochondrial membrane potential, in Hep G2 Cells, Mitochondria (PMID 32607615, 34642769)

Compound: pyridaben (MeSH C428725)
